Relations of Homo sapiens LYL1 in PhosphoSitePlus, through Pathway Commons

LYL1 has its phosphorylation controlled by MAPK1 [PMID 20844761, 23186163, 23628362, 24667141, 27251275]; MAPK3 [PMID 20844761, 23186163, 23628362, 24667141, 27251275].